2-hydroxyestrone-4-s-glutathione (Homo sapiens): relations recorded in Recon X
The pairs below are inferred automatically from reactions and complexes. Any citations are for those, not for the pair itself.

2-hydroxyestrone-4-s-glutathione is produced from estra-1(10),4-diene-2,3,17-trione [PMID 9380738]; glutathionate(1-) [PMID 9380738].
2-hydroxyestrone-4-s-glutathione is used to produce estra-1(10),4-diene-2,3,17-trione [PMID 9380738]; glutathionate(1-) [PMID 9380738].